helvolic acid biosynthesis dehydrogenase/reductase
KEGG ortholog K22729
Symbol: HELC

[Functional classification]
- KEGG Orthology (KO) > Not Included in Pathway or Brite > Unclassified: metabolism > Secondary metabolism

[Cross-references]
- COG: COG1028

[References]
- Mitsuguchi H et al. Biosynthesis of steroidal antibiotic fusidanes: functional analysis of oxidosqualene cyclase and subsequent tailoring enzymes from Aspergillus fumigatus. J Am Chem Soc 131:6402-11 (2009) PMID:19415934
- Lv JM et al. Biosynthesis of helvolic acid and identification of an unusual C-4-demethylation process distinct from sterol biosynthesis. Nat Commun 8:1644 (2017) PMID:29158519
